(-)-maackiain biosynthesis

Organisms with evidence: Astragalus mongholicus, Medicago truncatula, Cicer arietinum, Glycyrrhiza echinata, Lathyrus oleraceus
Source: MetaCyc

Steps:
1. formononetin + oxygen + a reduced [NADPH-hemoprotein reductase] => calycosin + H2O + an oxidized [NADPH-hemoprotein reductase] (EC 1.14.14.88; RXN-3762)
   enzyme: isoflavone 3'-hydroxylase, gene not recorded; inhibited by juglone, BAS 110, tetcyclacis
   enzyme: formononetin 3'-hydroxylase [Astragalus mongholicus], encoded by I3'H (Q2ENF7)
   enzyme: formononetin,NADPH:oxygen oxidoreductase (2-hydroxylating), gene not recorded (protein isoflavone 3'-hydroxylase)
   enzyme: formononetin,NADPH:oxygen oxidoreductase (2-hydroxylating) [Medicago truncatula], encoded by CYP81E9; located in perinuclear space, endoplasmic reticulum
2. calycosin + a reduced [NADPH-hemoprotein reductase] + oxygen => pseudobaptigenin + an oxidized [NADPH-hemoprotein reductase] + 2 H2O (EC 1.14.19.63; RXN-3763)
   enzyme: pseudobaptigenin synthase, gene not recorded; inhibited by plumbagin, juglone, ketoconazole
3. pseudobaptigenin + a reduced [NADPH-hemoprotein reductase] + oxygen => 2'-hydroxypseudobaptigenin + an oxidized [NADPH-hemoprotein reductase] + H2O (EC 1.14.14.89; RXN-3765)
   enzyme: pseudobaptigenin 2'-hydroxylase, gene not recorded (protein isoflavone 2'-hydroxylase)
   enzyme: pseudobaptigenin,NADPH:oxygen oxidoreductase (2-hydroxylating), gene not recorded (protein isoflavone 2'-hydroxylase)
   enzyme: isoflavone 2'-hydroxylase, gene not recorded
   enzyme: pseudobaptigenin 2'-hydroxylase [Cicer arietinum], encoded by CYP81E3
   enzyme: pseudobaptigenin 2'-hydroxylase [Medicago truncatula], encoded by CYP81E7; located in perinuclear space, endoplasmic reticulum
   enzyme: pseudobaptigenin 2'-hydroxylase [Glycyrrhiza echinata], encoded by CYP81E1
4. 2'-hydroxypseudobaptigenin + NADPH + H+ => (3R)-sophorol + NADP+ (EC 1.3.1.45; RXN-3766)
   enzyme: isoflavone reductase, gene not recorded
   enzyme: isoflavone reductase [Pisum sativum], encoded by IFR
5. (3R)-sophorol + NADPH + H+ => (3R,4R)-3-(6-hydroxy-1,3-benzodioxol-5-yl)-3,4-dihydro-2H-chromene-4,7-diol + NADP+ (EC 1.1.1.348; RXN-3768)
   enzyme: (-)-sophorol reductase [Pisum sativum], encoded by SOR (Q9ZPK2)
   enzyme: pterocarpan synthase, gene not recorded
6. (3R,4R)-3-(6-hydroxy-1,3-benzodioxol-5-yl)-3,4-dihydro-2H-chromene-4,7-diol => (-)-maackiain + H2O (EC 4.2.1.139; RXN-13700)
   enzyme: cis-(-)-7,2'-dihydroxy-4',5'-methylenedioxyisoflavanol dehydratase, gene not recorded
   enzyme: cis-(-)-7,2'-dihydroxy-4',5'-methylenedioxyisoflavanol (DMDI) dehydratase, gene not recorded (protein cis-(-)-7,2'-dihydroxy-4',5'-methylenedioxyisoflavanol dehydratase)

Genes (7): I3'H, CYP81E9, CYP81E3, CYP81E7, CYP81E1, IFR, SOR

Identifier: PWY-2464
Pathway class: Isoflavonoid Phytoalexin Biosynthesis; Isoflavonoid Biosynthesis
Part of: superpathway of pterocarpan biosynthesis (via formononetin); superpathway of formononetin derivative biosynthesis
Linked pathways: formononetin -> formononetin biosynthesis
Expected taxonomic range: Fabaceae
